MNXR206786: reaction in the MetaNetX namespace

Reaction: GTP (MNXM1103553) + Reduced thioredoxin (MNXM1564115) = Oxidized thioredoxin (MNXM1564114) + dGTP (MNXM344) + H2O (WATER)
Not balanced or not checked.
Compounds:
- GTP (MNXM1103553; chebi:37565), C10H12N5O14P3, charge -4, SMILES NC1=NC2=C(N=CN2[C@@H]2O[C@H](COP(=O)([O-])OP(=O)([O-])OP(=O)([O-])[O-])[C@@H](O)[C@H]2O)C(=O)N1
- Reduced thioredoxin (MNXM1564115; vmhM:trdrd), C10H14N4O4S2*4, charge 0, SMILES [*]N[C@@H](CS)C(=O)N[C@@H]([*])C(=O)N[C@@H]([*])C(=O)N[C@@H](CS)C([*])=O
- Oxidized thioredoxin (MNXM1564114; vmhM:trdox), C6H8N2O2S2*4, charge 0, SMILES [*]N[C@@H](CSSC[C@H](N[*])C([*])=O)C([*])=O
- dGTP (MNXM344; chebi:61429), C10H12N5O13P3, charge -4, SMILES NC1=NC2=C(N=CN2[C@H]2C[C@H](O)[C@@H](COP(=O)([O-])OP(=O)([O-])OP(=O)([O-])[O-])O2)C(=O)N1
- H2O (WATER; mnx:WATER), H2O, charge 0, SMILES [H]O[H]

The same reaction in each source database:
- VMH RNTR2: GTP + Reduced thioredoxin => Water + dGTP + Oxidized thioredoxin
- VMH r0472: Water + dGTP + Oxidized thioredoxin => GTP + Reduced thioredoxin
